NotF, Deoxybrevianamide E synthase (MITE MITE0000244; uniprot E0Y3X1, genpept ADM34139.1)

Organism: Aspergillus sp. MF297-2
Cluster: notoamide A (MIBiG BGC0001084)

Reaction 1: prenylation. Reverse prenylation of brevianamide F in the notoamid pathway, with high substrate specificity (no products for other diketopiperazides).
  O=C1N[C@@H](Cc2c[nH]c3ccccc23)C(=O)N2CCC[C@@H]12 => C=CC(C)(C)c1[nH]c2ccccc2c1C[C@@H]1NC(=O)[C@@H]2CCCN2C1=O (Prenylation of diketopiperazide brevianamide F, leading to deoxybrevianamide E.) [intermediate]
  reaction SMARTS: [#6@:1]12-[#6:20](=[#8:21])-[#7:19]-[#6@@:8](/[#6:9]-[#6:10]3:[#6:18]4:[#6:13](:[#6:14]:[#6:15]:[#6:16]:[#6:17]:4):[#7:12]:[#6:11]:3)-[#6:6](=[#8:7])-[#7:5]-1-[#6:4]-[#6:3]-[#6:2]/2>>[#6@:1]12-[#6:20](=[#8:21])-[#7:19]-[#6@@:8](/[#6:9]-[#6:10]3:[#6:18]4:[#6:13](:[#6:14]:[#6:15]:[#6:16]:[#6:17]:4):[#7:12]:[#6:11]:3-[#6](-[#6])(-[#6])-[#6]=[#6])-[#6:6](=[#8:7])-[#7:5]-1-[#6:4]-[#6:3]-[#6:2]/2
  Rhea 35943, EC 2.5.1.109
  evidence: Heterologous expression, In vitro assay, Site-directed mutagenesis; doi:10.1021/ja1049302

References: doi:10.1021/ja1049302